Causal activity model. Organism: Danio rerio.

1. activity of mstnb [mutant phenotype: PMID 29196619]
   is causally upstream of or within, negative effect (-) step 2 (cardiac muscle myoblast proliferation) [mutant phenotype: PMID 29196619]

2. cardiac muscle myoblast proliferation
   part of: animal organ regeneration (occurs in trabecular layer of ventricle) [PMID 29196619]

3. activity of inhbaa [mutant phenotype: PMID 29196619]
   is causally upstream of or within, positive effect (+) step 4 (cardiac muscle myoblast proliferation) [mutant phenotype: PMID 29196619]

4. cardiac muscle myoblast proliferation
   part of: animal organ regeneration (occurs in heart) [PMID 29196619]

Gene products: inhbaa, mstnb

Model: Heart Regeneration ZDB-PUB-171204-46